PRKCE (protein kinase C, epsilon)
Signalling relations curated in SPIKE. Organism: Homo sapiens.

Member of: PRKC (family)
Upstream: MYC inhibits (-) PRKCE by transcription regulation. MYC putative target genes [Zeller 2006, PMID 17093053]
Upstream: MIR205 inhibits (-) PRKCE. Immunostaining [Gandellini 2009, PMID 19244118]
Upstream: DAG activates (+) PRKCE [Nishizuka 1992, PMID 1411571]
Downstream: PRKCE activates (+) ADCY5 by transcription regulation [Larivi?re 2007, PMID 17185372]
Downstream: PRKCE activates (+) ADCY7 [Larivi?re 2007, PMID 17185372]
Interacts with: BAX (IP) [PMID 17668322]; RAPGEF4 (IP) [PMID 16713569]; DSP (Y2H) [PMID 20936779]; RPS6KA2 (IP) [PMID 16810323]; BRAF (IP) [PMID 16810323]; PRKCA (IP) [PMID 16810323]; COPB1 (IP) [PMID 16713569]; MAP4K4 (Y2H) [PMID 20936779]; PDLIM5 (IP) [PMID 16713569]